Regulon: FMN regulon
Species: Ralstonia eutropha H16
Database: RegPrecise 3
Biological process: Riboflavin biosynthesis
Effector: Flavin mononucleotide
Regulator family: RF00050
Regulog: FMN - Ralstonia
Regulator type: RNA regulatory element
Size: 1 genes in 1 operons
Method: comparative genomics reconstruction; positions are relative to the first gene's start codon

Regulated operons:
Operon ribB
  Element: TACGTCTTCAGGGCG... at -309 (score 96)
  ribB (H16_B1223): 3,4-dihydroxy-2-butanone 4-phosphate synthase
